DAOC (cpd03973) in ModelSEED biochemistry

formula C14H18N3O6S, charge -1, mass 356.0; SMILES CC1=C(C(=O)[O-])N2C(=O)[C@@H](NC(=O)CCC[C@@H]([NH3+])C(=O)[O-])[C@H]2SC1; InChIKey NNQIJOYQWYKBOW-JWKOBGCHSA-M

Synonyms: (6R,7R)-7-{[(5R)-5-ammonio-5-carboxylatopentanoyl]amino}-3-methyl-8-oxo-5-thia-1-azabicyclo[4.2.0]oct-2-ene-2-carboxylate; 7beta-{[(5R)-5-ammonio-5-carboxylatopentanoyl]amino}-3-methyl-3,4-didehydrocepham-4-carboxylate; Deacetoxycephalosporin C; deacetoxycephalosporin C

KEGG C06565; MetaCyc DEACETOXYCEPHALOSPORIN-C; ChEBI 58415

Formed in:
- O2 + 2-Oxoglutarate + Penicillin N => H2O + CO2 + Succinate + DAOC (rxn03613, EC 1.14.20.1)
- H2O [inside] + ATP [inside] + DAOC [inside] => ADP [inside] + Phosphate [inside] + H+ [inside] + DAOC [outside] (rxn18885, EC 3.6.3.44)
Consumed in:
- O2 + 2-Oxoglutarate + DAOC => CO2 + Succinate + Deacetylcephalosporin C (rxn03544, EC 1.14.11.26)